MNXR170046: tRNA-dihydrouridine(16/17) synthase [NAD(P)(+)]

Reaction: 5,6-dihydrouridine(17) in tRNA + NAD(+) = uridine(17) in tRNA + NADH
Not balanced or not checked.
Compounds:
- 5,6-dihydrouridine(17) in tRNA (MNXM1090667; rheaG:13541)
- NAD(+) (MNXM8; chebi:57540), C21H26N7O14P2, charge -1, SMILES NC(=O)C1=CC=C[N+]([C@@H]2O[C@H](COP(=O)([O-])OP(=O)([O-])OC[C@H]3O[C@@H](N4C=NC5=C4N=CN=C5N)[C@H](O)[C@@H]3O)[C@@H](O)[C@H]2O)=C1
- uridine(17) in tRNA (MNXM1090668; rheaG:13542)
- NADH (MNXM10; chebi:57945), C21H27N7O14P2, charge -2, SMILES NC(=O)C1=CN([C@@H]2O[C@H](COP(=O)([O-])OP(=O)([O-])OC[C@H]3O[C@@H](N4C=NC5=C4N=CN=C5N)[C@H](O)[C@@H]3O)[C@@H](O)[C@H]2O)C=CC1
EC numbers: 1.3.1.88 (tRNA-dihydrouridine(16/17) synthase [NAD(P)(+)])

The same reaction in each source database:
- Rhea 53372: 5,6-dihydrouridine(17) in tRNA + NAD(+) = uridine(17) in tRNA + NADH + H(+)
